A KEGG ortholog group

## Reactions catalysed
  Starch <=> Dextrin + Maltose (R02112)
  Cyclomaltodextrin + H2O <=> Maltodextrin (R03122)
  Maltodextrin + H2O <=> Maltose (R11262)

## Pathways
  Starch and sucrose metabolism (map00500)
  Metabolic pathways (map01100)
  Biosynthesis of secondary metabolites (map01110)

## Functional classification
  Enzymes > 3. Hydrolases > 3.2  Glycosylases > 3.2.1  Glycosidases, i.e. enzymes that hydrolyse O- and S-glycosyl compounds > 3.2.1.54  cyclomaltodextrinase
  Enzymes > 3. Hydrolases > 3.2  Glycosylases > 3.2.1  Glycosidases, i.e. enzymes that hydrolyse O- and S-glycosyl compounds > 3.2.1.133  glucan 1,4-alpha-maltohydrolase
  Enzymes > 3. Hydrolases > 3.2  Glycosylases > 3.2.1  Glycosidases, i.e. enzymes that hydrolyse O- and S-glycosyl compounds > 3.2.1.135  neopullulanase

Name of this ortholog: cyclomaltodextrinase / maltogenic alpha-amylase / neopullulanase
KEGG ortholog K01208
Symbol: cd, ma, nplT
EC: 3.2.1.54, 3.2.1.133, 3.2.1.135

## Genes in model organisms
  Bacillus subtilis subsp. subtilis 168: mdxD
  Synechocystis sp. PCC 6803: nplT

## Cross-references
  COG: COG0366
  GO: 0047798 0043897 0031216
  CAZy: GH13

## References
  Lee HS et al. Cyclomaltodextrinase, neopullulanase, and maltogenic amylase are nearly indistinguishable from each other. J Biol Chem 277:21891-7 (2002) doi:10.1074/jbc.M201623200
  Kuriki T and Imanaka T. Nucleotide sequence of the neopullulanase gene from Bacillus stearothermophilus. J Gen Microbiol 135:1521-8 (1989) PMID:2482332 [EC:3.2.1.135]
  Kim TJ et al. Modes of action of acarbose hydrolysis and transglycosylation catalyzed by a thermostable maltogenic amylase, the gene for which was cloned from a Thermus strain. Appl Environ Microbiol 65:1644-51 (1999) PMID:10103262 [EC:3.2.1.133]
